19-keto-cis-41-C57oyl-ACP (cpd16950) in ModelSEED biochemistry

formula C68H129N2O9PRS, charge -1, mass 1181.0

Formed in:
- NAD + cis-41-C57oyl-ACP <=> NADH + H+ + 19-keto-cis-41-C57oyl-ACP (rxn13484)
Consumed in:
- S-Adenosyl-L-methionine + 19-keto-cis-41-C57oyl-ACP <=> S-Adenosyl-homocysteine + H+ + keto-meroacid-2-ACP (rxn13479)